# MYF6
Type: protein
Organism: Homo sapiens
Identifier: P23409
Protein name: Myogenic factor 6

Curated causal relations that act on it:
CSRP3 (Cysteine and glycine-rich protein 3) up-regulates the activity of MYF6 by binding.
  Evidence (PMID 9234731; Mus musculus, C3H10T1/2 cell; 2): we found that nuclear MLP functions through a physical interaction with the muscle basic helix-loop-helix (bHLH) transcription factors MyoD, MRF4, and myogenin. we propose that it serves as a cofactor for the myogenic bHLH proteins by increasing their interaction with specific DNA regulatory elements.

MEF2A (Myocyte-specific enhancer factor 2A) increases the expression of MYF6 by transcriptional regulation.
  Evidence (PMID 7739551; Mus musculus): Myogenin and MEF2 function synergistically to activate the MRF4 promoter during myogenesis.

MEF2C (Myocyte-specific enhancer factor 2C) increases the expression of MYF6 by transcriptional regulation.
  Evidence (PMID 7739551; Mus musculus, C2C12 cell, myoblast): Myogenin and MEF2 function synergistically to activate the MRF4 promoter during myogenesis.

MEF2D (Myocyte-specific enhancer factor 2D) increases the expression of MYF6 by transcriptional regulation.
  Evidence (PMID 7739551; Mus musculus, C2C12 cell, myoblast): Myogenin and MEF2 function synergistically to activate the MRF4 promoter during myogenesis.

MYOG (Myogenin) increases the expression of MYF6 by transcriptional regulation.
  Evidence (PMID 7739551; skeletal muscle): [...] confirming that myogenin binds to the E1 and E2 E boxes located in close proximity to the MRF4 transcription start site.

YAP1 (Transcriptional coactivator YAP1) down-regulates MYF6 (indirect).
  Evidence (PMID 23038772; Homo sapiens, myoblast, satellite cell, muscle, skeletal muscle): Myf6 (mrf4) is repressed by hyap1 s127a overexpression.